Pathway: L-valine biosynthesis
Organism: Staphylococcus aureus (strain JH9)

Class: Amino-acid biosynthesis

Sub-pathway: L-valine from pyruvate
Step 2 of 4: Ketol-acid reductoisomerase (NADP(+)), gene ilvC (SaurJH9_2093), UniProt A5IUK2, EC 1.1.1.86
  (2R)-2,3-dihydroxy-3-methylbutanoate + NADP(+) = (2S)-2-acetolactate + NADPH + H(+) [RHEA:22068]
  (2R,3R)-2,3-dihydroxy-3-methylpentanoate + NADP(+) = (S)-2-ethyl-2-hydroxy-3-oxobutanoate + NADPH + H(+) [RHEA:13493]
  Cofactors: Mg(2+)
  Evidence for the pathway: by sequence model
Step 3 of 4: Dihydroxy-acid dehydratase, gene ilvD (SaurJH9_2090), UniProt A5IUJ9, EC 4.2.1.9
  (2R)-2,3-dihydroxy-3-methylbutanoate => 3-methyl-2-oxobutanoate + H2O [RHEA:24809]
  (2R,3R)-2,3-dihydroxy-3-methylpentanoate => (S)-3-methyl-2-oxopentanoate + H2O [RHEA:27694]
  Cofactors: [2Fe-2S] cluster, Mg(2+)
  Function: Functions in the biosynthesis of branched-chain amino acids. Catalyzes the dehydration of (2R,3R)-2,3-dihydroxy-3-methylpentanoate (2,3-dihydroxy-3-methylvalerate) into 2-oxo-3-methylpentanoate (2-oxo-3-methylvalerate) and of (2R)-2,3-dihydroxy-3-methylbutanoate (2,3-dihydroxyisovalerate) into 2-oxo-3-methylbutanoate (2-oxoisovalerate), the penultimate precursor to L-isoleucine and L-valine, respectively.
  Evidence for the pathway: by sequence model
